aromatic polyketides biosynthesis

Source: MetaCyc pathway diagram

Processes:
1. 2 H+ + 4-coumaroyl-CoA + 3 malonyl-CoA => 3 CO2 + p-coumaroyltriacetic acid lactone + 4 coenzyme A
   catalysed by: aromatic polyketide synthase
2. 3 H+ + 4-coumaroyl-CoA + 3 malonyl-CoA => naringenin chalcone + 3 CO2 + 4 coenzyme A
   catalysed by: chalcone synthase; naringenin-chalcone synthase; aromatic polyketide synthase; TT4; CHS_H1

Identifier: PWY-6316
